2-Hydroxymuconate (cpd01644) in ModelSEED biochemistry

formula C6H4O5, charge -2, mass 156.0; SMILES O=C([O-])/C=C\C=C(\O)C(=O)[O-]; InChIKey JBEBGTMCZIGUTK-HSFFGMMNSA-L

Synonyms: (2E,4Z)-2-hydroxyhexa-2,4-dienedioate; (2E,4Z)-2-hydroxymuconate; (2Z,4E)-5-hydroxyhexa-2,4-dienedioate; (Z)-5-oxohex-2-enedioate; 2-hydroxy-cis,cis-muconate; gamma-oxalocrotonate

KEGG C02501; MetaCyc CPD-8720; ChEBI 16967, 28080, 64016; BiGG 2hmc

Formed in:
- H2O + NAD + 2-Hydroxymuconic semialdehyde => NADH + 2 H+ + 2-Hydroxymuconate (rxn01993, EC 1.2.1.32, 1.2.1.85)
- H2O + 2-Hydroxy-6-oxo-6-(2-hydroxyphenoxy)-hexa-2,4-dienoate => H+ + Catechol + 2-Hydroxymuconate (rxn03662, EC 3.7.1.-, 3.7.1.8)
- H2O + O2 + 3-Sulfocatechol => 2 H+ + Sulfite + 2-Hydroxymuconate (rxn07602, EC 1.13.11.2)
- H2O + Sulfo-Aldehydes => H+ + Sulfite + 2-Hydroxymuconate (rxn18919)
- H2O + 5-chlorocarbonyl-2-hydroxy-penta-2,4-dienate => 2 H+ + Cl- + 2-Hydroxymuconate (rxn20894)
- O2 + Pyrogallol => 2 H+ + 2-Hydroxymuconate (rxn23442, EC 1.13.11.-)
- (2Z)-5-oxohex-2-enedioate <=> 2-Hydroxymuconate (rxn24985, EC 5.3.2.-)
- H2O + o-Aminomuconate => NH3 + 2-Hydroxymuconate (rxn25186)
Consumed in:
- 2-Hydroxymuconate <=> 4-Oxalocrotonate (rxn02788, EC 5.3.2.-, 5.3.2.6)
- 2-Hydroxymuconate <=> (3Z)-2-oxohex-3-enedioate (rxn25191, EC 5.3.2.-)
- 2-Hydroxymuconate <=> (3E)-2-oxohex-3-enedioate (rxn50187)